Curated chemical-gene interactions, Comparative Toxicogenomics Database
Organism: Rattus norvegicus

The compound results in decreased activity of protein:
- Ache (PMID 3710030)

Compound: carbosulfan (MeSH C035038)
